# Cell wall integrity and stress response component 2 (WSC2, UniProt P53832)

Organism: Saccharomyces cerevisiae S288C

## Function
Sensor-transducer of the stress-activated PKC1-MPK1 signaling pathway; involved in maintenance of cell wall integrity and recovery from heat shock; required for the arrest of secretion response; WSC2 has a paralog, WSC3, that arose from the whole genome duplication. - Yeast Genome

## Regulation
Cell wall integrity and stress response component 2 activates (+) RHO1 GDP-GTP exchange protein 2
Cell wall integrity and stress response component 2 activates (+) RHO1 GDP-GTP exchange protein 1